BioModels MODEL0403928902: Nutsch2005_phototaxis_noncyc_repellent_light (part 3 of 6)

Publication: PMID 17708428

A quantitative model of the switch cycle of an archaeal flagellar motor and its sensory control, Nutsch et al, Biophys. J. 2005 ( 16192281 ) and del Rosario et al, IET Syst. Biol. 2007 ( 17708428 ). This is the non-cyclic model for spontaneous simulations used in creating Figure 5C of del Rosario 2007. The value plotted in the figure is ks*A_43(t)/max(ks*A_43(t)), where ks is a model parameter. In the figure, the asymmetric model with 10% and 50% increase in parameter R_cw are compared with data for spontaneous, repellent and attractant stimuli.
There are 5 SBML models provided:
spontaneous simulations (all light parameters Iuv, Ibl and Ior are zero)
repellent dark (sensor via SRII but with Ibl = 0)
repellent light (sensor via SRII)
attractant dark (sensor via SRI but with Iuv=Ior=0)
attractant light (sensor via SRI)
The 5 SBML files are "symmetric" models since the parameters in the clockwise and counter-clockwise directions are equal. For the asymmetric simulations in Figure 5c, parameter R_cw must be increased 10% and 50%.
We provide the following Matlab code to plot figure 5c using the Systems Biology Toolbox:
---- begining of Matlab code
myodeoptions = odeset('AbsTol', 1e-10, 'RelTol', 1e-8);
dark1 = linspace(0, 2, 1000);
lighton = linspace(2, 2+0.02, 100);
dark2 = linspace(2+0.02, 60, 1000);
%for spontaneous, no need to separate since all dark
tspan = [dark1,lighton(2:end),dark2(2:end)];
sbmodspont = SBmodel('Nutsch2005_phototaxis_noncyc_spont.xml');
sbmodrepdark = SBmodel('Nutsch2005_phototaxis_noncyc_rep_dark.xml');
sbmodreplight = SBmodel('Nutsch2005_phototaxis_noncyc_rep_light.xml');
sbmodattdark = SBmodel('Nutsch2005_phototaxis_noncyc_att_dark.xml');
sbmodattlight = SBmodel('Nutsch2005_phototaxis_noncyc_att_light.xml');
R_cw_nominal = SBparameters(sbmodspont, 'R_cw');
R_cw_10inc = R_cw_nominal + 0.1*R_cw_nominal;
R_cw_50inc = R_cw_nominal + 0.5*R_cw_nominal;
sbmodspont10 = SBparameters(sbmodspont, 'R_cw', R_cw_10inc);
sbmodspont50 = SBparameters(sbmodspont, 'R_cw', R_cw_50inc);
clear sbmodspont
sbmodrepdark10 = SBparameters(sbmodrepdark, 'R_cw', R_cw_10inc);
sbmodreplight10 = SBparameters(sbmodreplight, 'R_cw', R_cw_10inc);
sbmodrepdark50 = SBparameters(sbmodrepdark, 'R_cw', R_cw_50inc);
sbmodreplight50 = SBparameters(sbmodreplight, 'R_cw', R_cw_50inc);
clear sbmodrepdark sbmodreplight
sbmodattdark10 = SBparameters(sbmodattdark, 'R_cw', R_cw_10inc);
sbmodattlight10 = SBparameters(sbmodattlight, 'R_cw', R_cw_10inc);
sbmodattdark50 = SBparameters(sbmodattdark, 'R_cw', R_cw_50inc);
sbmodattlight50 = SBparameters(sbmodattlight, 'R_cw', R_cw_50inc);
clear sbmodattdark sbmodattlight
%Asymmetric Spontaneous Simulations, 10% increase in parameter R_cw
sboutput_spont_Rcw10 = SBsimulate(sbmodspont10, 'ode15s', tspan, [], myodeoptions);
%Asymmetric Spontaneous Simulations, 50% increase in parameter R_cw
sboutput_spont_Rcw50 = SBsimulate(sbmodspont50, 'ode15s', tspan, [], myodeoptions);
%Asymmetric Repellent Simulations, 10% increase in parameter R_cw
sboutput_rep_dark1_Rcw10 = SBsimulate(sbmodrepdark10, 'ode15s', dark1, [], myodeoptions);
initcondafterdark1 = sboutput_rep_dark1_Rcw10.statevalues(end,:);
sboutput_rep_light_Rcw10 = SBsimulate(sbmodreplight10, 'ode15s', lighton, initcondafterdark1, myodeoptions);
initcondafterlight = sboutput_rep_light_Rcw10.statevalues(end,:);
sboutput_rep_dark2_Rcw10 = SBsimulate(sbmodrepdark10, 'ode15s', dark2, initcondafterlight, myodeoptions);
%Asymmetric Repellent Simulations, 50% increase in parmaeter R_cw
sboutput_rep_dark1_Rcw50 = SBsimulate(sbmodrepdark50, 'ode15s', dark1, [], myodeoptions);
initcondafterdark1 = sboutput_rep_dark1_Rcw50.statevalues(end,:);
sboutput_rep_light_Rcw50 = SBsimulate(sbmodreplight50, 'ode15s', lighton, initcondafterdark1, myodeoptions);
initcondafterlight = sboutput_rep_light_Rcw50.statevalues(end,:);
sboutput_rep_dark2_Rcw50 = SBsimulate(sbmodrepdark50, 'ode15s', dark2, initcondafterlight, myodeoptions);
%Asymmetric Attractant Simulations, 10% increase in parameter R_cw
sboutput_att_dark1_Rcw10 = SBsimulate(sbmodattdark10, 'ode15s', dark1, [], myodeoptions);
initcondafterdark1 = sboutput_att_dark1_Rcw10.statevalues(end,:);
sboutput_att_light_Rcw10 = SBsimulate(sbmodattlight10, 'ode15s', lighton, initcondafterdark1, myodeoptions);
initcondafterlight = sboutput_att_light_Rcw10.statevalues(end,:);
sboutput_att_dark2_Rcw10 = SBsimulate(sbmodattdark10, 'ode15s', dark2, initcondafterlight, myodeoptions);
%Asymmetric Attractant Simulations, 50% increase in parameter R_cw
sboutput_att_dark1_Rcw50 = SBsimulate(sbmodattdark50, 'ode15s', dark1, [], myodeoptions);
initcondafterdark1 = sboutput_att_dark1_Rcw50.statevalues(end,:);
sboutput_att_light_Rcw50 = SBsimulate(sbmodattlight50, 'ode15s', lighton, initcondafterdark1, myodeoptions);
initcondafterlight = sboutput_att_light_Rcw50.statevalues(end,:);
sboutput_att_dark2_Rcw50 = SBsimulate(sbmodattdark50, 'ode15s', dark2, initcondafterlight, myodeoptions);
A44cwindex = stateindexSB(sbmodspont10, 'A_cw43');
A44ccwindex = stateindexSB(sbmodspont10, 'A_ccw43');
ks_cw = SBparameters(sbmodspont10, 'ks_cw');
ks_cc = SBparameters(sbmodspont10, 'ks_cc');
yfig5cspontRcw10 = (sboutput_spont_Rcw10.statevalues(:, A44cwindex)*ks_cw + sboutput_spont_Rcw10.statevalues(:, A44ccwindex)*ks_cc) / ...
max(sboutput_spont_Rcw10.statevalues(:, A44cwindex)*ks_cw + sboutput_spont_Rcw10.statevalues(:, A44ccwindex)*ks_cc);
yfig5cspontRcw50 = (sboutput_spont_Rcw50.statevalues(:, A44cwindex)*ks_cw + sboutput_spont_Rcw50.statevalues(:, A44ccwindex)*ks_cc) / ...
max(sboutput_spont_Rcw50.statevalues(:, A44cwindex)*ks_cw + sboutput_spont_Rcw50.statevalues(:, A44ccwindex)*ks_cc);
A44cwindex = stateindexSB(sbmodrepdark10, 'A_cw43');
A44ccwindex = stateindexSB(sbmodrepdark10, 'A_ccw43');
ks_cw = SBparameters(sbmodrepdark10, 'ks_cw');
ks_cc = SBparameters(sbmodrepdark10, 'ks_cc');
tfig5crepRcw10 = [sboutput_rep_dark1_Rcw10.time(:)', sboutput_rep_light_Rcw10.time(:)', sboutput_rep_dark2_Rcw10.time(:)'];
A44cwrepRcw10 = [sboutput_rep_dark1_Rcw10.statevalues(:, A44cwindex);
sboutput_rep_light_Rcw10.statevalues(:, A44cwindex);
sboutput_rep_dark2_Rcw10.statevalues(:, A44cwindex)];
A44ccwrepRcw10 = [sboutput_rep_dark1_Rcw10.statevalues(:, A44ccwindex);
sboutput_rep_light_Rcw10.statevalues(:, A44ccwindex);
sboutput_rep_dark2_Rcw10.statevalues(:, A44ccwindex)];
yfig5crepRcw10 = (A44cwrepRcw10*ks_cw + A44ccwrepRcw10*ks_cc) / ...
max(A44cwrepRcw10*ks_cw + A44ccwrepRcw10*ks_cc);
tfig5crepRcw50 = [sboutput_rep_dark1_Rcw50.time(:)', sboutput_rep_light_Rcw50.time(:)', sboutput_rep_dark2_Rcw50.time(:)'];
A44cwrepRcw50 = [sboutput_rep_dark1_Rcw50.statevalues(:, A44cwindex);
sboutput_rep_light_Rcw50.statevalues(:, A44cwindex);
sboutput_rep_dark2_Rcw50.statevalues(:, A44cwindex)];
A44ccwrepRcw50 = [sboutput_rep_dark1_Rcw50.statevalues(:, A44ccwindex);
sboutput_rep_light_Rcw50.statevalues(:, A44ccwindex);
sboutput_rep_dark2_Rcw50.statevalues(:, A44ccwindex)];
yfig5crepRcw50 = (A44cwrepRcw50*ks_cw + A44ccwrepRcw50*ks_cc) / ...
max(A44cwrepRcw50*ks_cw + A44ccwrepRcw50*ks_cc);
A44cwindex = stateindexSB(sbmodattdark10, 'A_cw43');
A44ccwindex = stateindexSB(sbmodattdark10, 'A_ccw43');
ks_cw = SBparameters(sbmodattdark10, 'ks_cw');
ks_cc = SBparameters(sbmodattdark10, 'ks_cc');
tfig5cattRcw10 = [sboutput_att_dark1_Rcw10.time(:)', sboutput_att_light_Rcw10.time(:)', sboutput_att_dark2_Rcw10.time(:)'];
A44cwattRcw10 = [sboutput_att_dark1_Rcw10.statevalues(:, A44cwindex);
sboutput_att_light_Rcw10.statevalues(:, A44cwindex);
sboutput_att_dark2_Rcw10.statevalues(:, A44cwindex)];
A44ccwattRcw10 = [sboutput_att_dark1_Rcw10.statevalues(:, A44ccwindex);
sboutput_att_light_Rcw10.statevalues(:, A44ccwindex);
sboutput_att_dark2_Rcw10.statevalues(:, A44ccwindex)];
yfig5cattRcw10 = (A44cwattRcw10*ks_cw + A44ccwattRcw10*ks_cc) / ...
max(A44cwattRcw10*ks_cw + A44ccwattRcw10*ks_cc);
tfig5cattRcw50 = [sboutput_att_dark1_Rcw50.time(:)', sboutput_att_light_Rcw50.time(:)', sboutput_att_dark2_Rcw50.time(:)'];
A44cwattRcw50 = [sboutput_att_dark1_Rcw50.statevalues(:, A44cwindex);
sboutput_att_light_Rcw50.statevalues(:, A44cwindex);
sboutput_att_dark2_Rcw50.statevalues(:, A44cwindex)];
A44ccwattRcw50 = [sboutput_att_dark1_Rcw50.statevalues(:, A44ccwindex);
sboutput_att_light_Rcw50.statevalues(:, A44ccwindex);
sboutput_att_dark2_Rcw50.statevalues(:, A44ccwindex)];
yfig5cattRcw50 = (A44cwattRcw50*ks_cw + A44ccwattRcw50*ks_cc) / ...
max(A44cwattRcw50*ks_cw + A44ccwattRcw50*ks_cc);
figure
plot(tfig5crepRcw10, yfig5crepRcw10, 'y', 'linewidth', 2)
hold on
plot(tfig5crepRcw50, yfig5crepRcw50, 'k')
legend('R_{cw} increased 10%', 'R_{cw} increased 50%')
plot(sboutput_spont_Rcw10.time, yfig5cspontRcw10, 'y', 'linewidth', 2)
plot(sboutput_spont_Rcw50.time, yfig5cspontRcw50, 'k')
plot(tfig5cattRcw10, yfig5cattRcw10, 'y', 'linewidth', 2)
plot(tfig5cattRcw50, yfig5cattRcw50, 'k')
grid on
myaxis = axis; axis([0 60 0 1.2])
text(1, 1.1, 'repellent'); text(10, 1.1, 'spontaneous'); text(25, 1.1, 'attractant')
xlabel('time, s'); y

248. R_ccw35toC_ccw35: R_ccw35 => C_ccw35
   rate = R_ccw35 * k10_cc * exp((-35) * R_cc)
   with k10_cc = 810000, R_cc = 0.6
249. R_cw36toC_cw36: R_cw36 => C_cw36
   rate = R_cw36 * k10_cw * exp((-36) * R_cw)
   with k10_cw = 810000, R_cw = 0.6
250. R_ccw36toC_ccw36: R_ccw36 => C_ccw36
   rate = R_ccw36 * k10_cc * exp((-36) * R_cc)
   with k10_cc = 810000, R_cc = 0.6
251. R_cw37toC_cw37: R_cw37 => C_cw37
   rate = R_cw37 * k10_cw * exp((-37) * R_cw)
   with k10_cw = 810000, R_cw = 0.6
252. R_ccw37toC_ccw37: R_ccw37 => C_ccw37
   rate = R_ccw37 * k10_cc * exp((-37) * R_cc)
   with k10_cc = 810000, R_cc = 0.6
253. R_cw38toC_cw38: R_cw38 => C_cw38
   rate = R_cw38 * k10_cw * exp((-38) * R_cw)
   with k10_cw = 810000, R_cw = 0.6
254. R_ccw38toC_ccw38: R_ccw38 => C_ccw38
   rate = R_ccw38 * k10_cc * exp((-38) * R_cc)
   with k10_cc = 810000, R_cc = 0.6
255. R_cw39toC_cw39: R_cw39 => C_cw39
   rate = R_cw39 * k10_cw * exp((-39) * R_cw)
   with k10_cw = 810000, R_cw = 0.6
256. R_ccw39toC_ccw39: R_ccw39 => C_ccw39
   rate = R_ccw39 * k10_cc * exp((-39) * R_cc)
   with k10_cc = 810000, R_cc = 0.6
257. R_cw40toC_cw40: R_cw40 => C_cw40
   rate = R_cw40 * k10_cw * exp((-40) * R_cw)
   with k10_cw = 810000, R_cw = 0.6
258. R_ccw40toC_ccw40: R_ccw40 => C_ccw40
   rate = R_ccw40 * k10_cc * exp((-40) * R_cc)
   with k10_cc = 810000, R_cc = 0.6
259. R_cw41toC_cw41: R_cw41 => C_cw41
   rate = R_cw41 * k10_cw * exp((-41) * R_cw)
   with k10_cw = 810000, R_cw = 0.6
260. R_ccw41toC_ccw41: R_ccw41 => C_ccw41
   rate = R_ccw41 * k10_cc * exp((-41) * R_cc)
   with k10_cc = 810000, R_cc = 0.6
261. R_cw42toC_cw42: R_cw42 => C_cw42
   rate = R_cw42 * k10_cw * exp((-42) * R_cw)
   with k10_cw = 810000, R_cw = 0.6
262. R_ccw42toC_ccw42: R_ccw42 => C_ccw42
   rate = R_ccw42 * k10_cc * exp((-42) * R_cc)
   with k10_cc = 810000, R_cc = 0.6
263. R_cw43toC_cw43: R_cw43 => C_cw43
   rate = R_cw43 * k10_cw * exp((-43) * R_cw)
   with k10_cw = 810000, R_cw = 0.6
264. R_ccw43toC_ccw43: R_ccw43 => C_ccw43
   rate = R_ccw43 * k10_cc * exp((-43) * R_cc)
   with k10_cc = 810000, R_cc = 0.6
265. R_cw44toC_cw44: R_cw44 => C_cw44
   rate = R_cw44 * k10_cw * exp((-44) * R_cw)
   with k10_cw = 810000, R_cw = 0.6
266. R_ccw44toC_ccw44: R_ccw44 => C_ccw44
   rate = R_ccw44 * k10_cc * exp((-44) * R_cc)
   with k10_cc = 810000, R_cc = 0.6
267. C_cw0ass: C_cw0 => C_cw1
   modifier: CheYP_cw (raises the rate)
   rate = CheYP_cw * C_cw0 * (44 - 0) * kassC_cw
   with kassC_cw = 0.1177
268. C_ccw0ass: C_ccw0 => C_ccw1
   modifier: CheYP_ccw (raises the rate)
   rate = CheYP_ccw * C_ccw0 * (44 - 0) * kassC_cc
   with kassC_cc = 0.1177
269. C_cw1ass: C_cw1 => C_cw2
   modifier: CheYP_cw (raises the rate)
   rate = CheYP_cw * C_cw1 * (44 - 1) * kassC_cw
   with kassC_cw = 0.1177
270. C_ccw1ass: C_ccw1 => C_ccw2
   modifier: CheYP_ccw (raises the rate)
   rate = CheYP_ccw * C_ccw1 * (44 - 1) * kassC_cc
   with kassC_cc = 0.1177
271. C_cw2ass: C_cw2 => C_cw3
   modifier: CheYP_cw (raises the rate)
   rate = CheYP_cw * C_cw2 * (44 - 2) * kassC_cw
   with kassC_cw = 0.1177
272. C_ccw2ass: C_ccw2 => C_ccw3
   modifier: CheYP_ccw (raises the rate)
   rate = CheYP_ccw * C_ccw2 * (44 - 2) * kassC_cc
   with kassC_cc = 0.1177
273. C_cw3ass: C_cw3 => C_cw4
   modifier: CheYP_cw (raises the rate)
   rate = CheYP_cw * C_cw3 * (44 - 3) * kassC_cw
   with kassC_cw = 0.1177
274. C_ccw3ass: C_ccw3 => C_ccw4
   modifier: CheYP_ccw (raises the rate)
   rate = CheYP_ccw * C_ccw3 * (44 - 3) * kassC_cc
   with kassC_cc = 0.1177
275. C_cw4ass: C_cw4 => C_cw5
   modifier: CheYP_cw (raises the rate)
   rate = CheYP_cw * C_cw4 * (44 - 4) * kassC_cw
   with kassC_cw = 0.1177
276. C_ccw4ass: C_ccw4 => C_ccw5
   modifier: CheYP_ccw (raises the rate)
   rate = CheYP_ccw * C_ccw4 * (44 - 4) * kassC_cc
   with kassC_cc = 0.1177
277. C_cw5ass: C_cw5 => C_cw6
   modifier: CheYP_cw (raises the rate)
   rate = CheYP_cw * C_cw5 * (44 - 5) * kassC_cw
   with kassC_cw = 0.1177
278. C_ccw5ass: C_ccw5 => C_ccw6
   modifier: CheYP_ccw (raises the rate)
   rate = CheYP_ccw * C_ccw5 * (44 - 5) * kassC_cc
   with kassC_cc = 0.1177
279. C_cw6ass: C_cw6 => C_cw7
   modifier: CheYP_cw (raises the rate)
   rate = CheYP_cw * C_cw6 * (44 - 6) * kassC_cw
   with kassC_cw = 0.1177
280. C_ccw6ass: C_ccw6 => C_ccw7
   modifier: CheYP_ccw (raises the rate)
   rate = CheYP_ccw * C_ccw6 * (44 - 6) * kassC_cc
   with kassC_cc = 0.1177
281. C_cw7ass: C_cw7 => C_cw8
   modifier: CheYP_cw (raises the rate)
   rate = CheYP_cw * C_cw7 * (44 - 7) * kassC_cw
   with kassC_cw = 0.1177
282. C_ccw7ass: C_ccw7 => C_ccw8
   modifier: CheYP_ccw (raises the rate)
   rate = CheYP_ccw * C_ccw7 * (44 - 7) * kassC_cc
   with kassC_cc = 0.1177
283. C_cw8ass: C_cw8 => C_cw9
   modifier: CheYP_cw (raises the rate)
   rate = CheYP_cw * C_cw8 * (44 - 8) * kassC_cw
   with kassC_cw = 0.1177
284. C_ccw8ass: C_ccw8 => C_ccw9
   modifier: CheYP_ccw (raises the rate)
   rate = CheYP_ccw * C_ccw8 * (44 - 8) * kassC_cc
   with kassC_cc = 0.1177
285. C_cw9ass: C_cw9 => C_cw10
   modifier: CheYP_cw (raises the rate)
   rate = CheYP_cw * C_cw9 * (44 - 9) * kassC_cw
   with kassC_cw = 0.1177
286. C_ccw9ass: C_ccw9 => C_ccw10
   modifier: CheYP_ccw (raises the rate)
   rate = CheYP_ccw * C_ccw9 * (44 - 9) * kassC_cc
   with kassC_cc = 0.1177
287. C_cw10ass: C_cw10 => C_cw11
   modifier: CheYP_cw (raises the rate)
   rate = CheYP_cw * C_cw10 * (44 - 10) * kassC_cw
   with kassC_cw = 0.1177
288. C_ccw10ass: C_ccw10 => C_ccw11
   modifier: CheYP_ccw (raises the rate)
   rate = CheYP_ccw * C_ccw10 * (44 - 10) * kassC_cc
   with kassC_cc = 0.1177
289. C_cw11ass: C_cw11 => C_cw12
   modifier: CheYP_cw (raises the rate)
   rate = CheYP_cw * C_cw11 * (44 - 11) * kassC_cw
   with kassC_cw = 0.1177
290. C_ccw11ass: C_ccw11 => C_ccw12
   modifier: CheYP_ccw (raises the rate)
   rate = CheYP_ccw * C_ccw11 * (44 - 11) * kassC_cc
   with kassC_cc = 0.1177
291. C_cw12ass: C_cw12 => C_cw13
   modifier: CheYP_cw (raises the rate)
   rate = CheYP_cw * C_cw12 * (44 - 12) * kassC_cw
   with kassC_cw = 0.1177
292. C_ccw12ass: C_ccw12 => C_ccw13
   modifier: CheYP_ccw (raises the rate)
   rate = CheYP_ccw * C_ccw12 * (44 - 12) * kassC_cc
   with kassC_cc = 0.1177
293. C_cw13ass: C_cw13 => C_cw14
   modifier: CheYP_cw (raises the rate)
   rate = CheYP_cw * C_cw13 * (44 - 13) * kassC_cw
   with kassC_cw = 0.1177
294. C_ccw13ass: C_ccw13 => C_ccw14
   modifier: CheYP_ccw (raises the rate)
   rate = CheYP_ccw * C_ccw13 * (44 - 13) * kassC_cc
   with kassC_cc = 0.1177
295. C_cw14ass: C_cw14 => C_cw15
   modifier: CheYP_cw (raises the rate)
   rate = CheYP_cw * C_cw14 * (44 - 14) * kassC_cw
   with kassC_cw = 0.1177
296. C_ccw14ass: C_ccw14 => C_ccw15
   modifier: CheYP_ccw (raises the rate)
   rate = CheYP_ccw * C_ccw14 * (44 - 14) * kassC_cc
   with kassC_cc = 0.1177
297. C_cw15ass: C_cw15 => C_cw16
   modifier: CheYP_cw (raises the rate)
   rate = CheYP_cw * C_cw15 * (44 - 15) * kassC_cw
   with kassC_cw = 0.1177
298. C_ccw15ass: C_ccw15 => C_ccw16
   modifier: CheYP_ccw (raises the rate)
   rate = CheYP_ccw * C_ccw15 * (44 - 15) * kassC_cc
   with kassC_cc = 0.1177
299. C_cw16ass: C_cw16 => C_cw17
   modifier: CheYP_cw (raises the rate)
   rate = CheYP_cw * C_cw16 * (44 - 16) * kassC_cw
   with kassC_cw = 0.1177
300. C_ccw16ass: C_ccw16 => C_ccw17
   modifier: CheYP_ccw (raises the rate)
   rate = CheYP_ccw * C_ccw16 * (44 - 16) * kassC_cc
   with kassC_cc = 0.1177
301. C_cw17ass: C_cw17 => C_cw18
   modifier: CheYP_cw (raises the rate)
   rate = CheYP_cw * C_cw17 * (44 - 17) * kassC_cw
   with kassC_cw = 0.1177
302. C_ccw17ass: C_ccw17 => C_ccw18
   modifier: CheYP_ccw (raises the rate)
   rate = CheYP_ccw * C_ccw17 * (44 - 17) * kassC_cc
   with kassC_cc = 0.1177
303. C_cw18ass: C_cw18 => C_cw19
   modifier: CheYP_cw (raises the rate)
   rate = CheYP_cw * C_cw18 * (44 - 18) * kassC_cw
   with kassC_cw = 0.1177
304. C_ccw18ass: C_ccw18 => C_ccw19
   modifier: CheYP_ccw (raises the rate)
   rate = CheYP_ccw * C_ccw18 * (44 - 18) * kassC_cc
   with kassC_cc = 0.1177
305. C_cw19ass: C_cw19 => C_cw20
   modifier: CheYP_cw (raises the rate)
   rate = CheYP_cw * C_cw19 * (44 - 19) * kassC_cw
   with kassC_cw = 0.1177
306. C_ccw19ass: C_ccw19 => C_ccw20
   modifier: CheYP_ccw (raises the rate)
   rate = CheYP_ccw * C_ccw19 * (44 - 19) * kassC_cc
   with kassC_cc = 0.1177
307. C_cw20ass: C_cw20 => C_cw21
   modifier: CheYP_cw (raises the rate)
   rate = CheYP_cw * C_cw20 * (44 - 20) * kassC_cw
   with kassC_cw = 0.1177
308. C_ccw20ass: C_ccw20 => C_ccw21
   modifier: CheYP_ccw (raises the rate)
   rate = CheYP_ccw * C_ccw20 * (44 - 20) * kassC_cc
   with kassC_cc = 0.1177
309. C_cw21ass: C_cw21 => C_cw22
   modifier: CheYP_cw (raises the rate)
   rate = CheYP_cw * C_cw21 * (44 - 21) * kassC_cw
   with kassC_cw = 0.1177
310. C_ccw21ass: C_ccw21 => C_ccw22
   modifier: CheYP_ccw (raises the rate)
   rate = CheYP_ccw * C_ccw21 * (44 - 21) * kassC_cc
   with kassC_cc = 0.1177
311. C_cw22ass: C_cw22 => C_cw23
   modifier: CheYP_cw (raises the rate)
   rate = CheYP_cw * C_cw22 * (44 - 22) * kassC_cw
   with kassC_cw = 0.1177
312. C_ccw22ass: C_ccw22 => C_ccw23
   modifier: CheYP_ccw (raises the rate)
   rate = CheYP_ccw * C_ccw22 * (44 - 22) * kassC_cc
   with kassC_cc = 0.1177
313. C_cw23ass: C_cw23 => C_cw24
   modifier: CheYP_cw (raises the rate)
   rate = CheYP_cw * C_cw23 * (44 - 23) * kassC_cw
   with kassC_cw = 0.1177
314. C_ccw23ass: C_ccw23 => C_ccw24
   modifier: CheYP_ccw (raises the rate)
   rate = CheYP_ccw * C_ccw23 * (44 - 23) * kassC_cc
   with kassC_cc = 0.1177
315. C_cw24ass: C_cw24 => C_cw25
   modifier: CheYP_cw (raises the rate)
   rate = CheYP_cw * C_cw24 * (44 - 24) * kassC_cw
   with kassC_cw = 0.1177
316. C_ccw24ass: C_ccw24 => C_ccw25
   modifier: CheYP_ccw (raises the rate)
   rate = CheYP_ccw * C_ccw24 * (44 - 24) * kassC_cc
   with kassC_cc = 0.1177
317. C_cw25ass: C_cw25 => C_cw26
   modifier: CheYP_cw (raises the rate)
   rate = CheYP_cw * C_cw25 * (44 - 25) * kassC_cw
   with kassC_cw = 0.1177
318. C_ccw25ass: C_ccw25 => C_ccw26
   modifier: CheYP_ccw (raises the rate)
   rate = CheYP_ccw * C_ccw25 * (44 - 25) * kassC_cc
   with kassC_cc = 0.1177
319. C_cw26ass: C_cw26 => C_cw27
   modifier: CheYP_cw (raises the rate)
   rate = CheYP_cw * C_cw26 * (44 - 26) * kassC_cw
   with kassC_cw = 0.1177
320. C_ccw26ass: C_ccw26 => C_ccw27
   modifier: CheYP_ccw (raises the rate)
   rate = CheYP_ccw * C_ccw26 * (44 - 26) * kassC_cc
   with kassC_cc = 0.1177
321. C_cw27ass: C_cw27 => C_cw28
   modifier: CheYP_cw (raises the rate)
   rate = CheYP_cw * C_cw27 * (44 - 27) * kassC_cw
   with kassC_cw = 0.1177
322. C_ccw27ass: C_ccw27 => C_ccw28
   modifier: CheYP_ccw (raises the rate)
   rate = CheYP_ccw * C_ccw27 * (44 - 27) * kassC_cc
   with kassC_cc = 0.1177
323. C_cw28ass: C_cw28 => C_cw29
   modifier: CheYP_cw (raises the rate)
   rate = CheYP_cw * C_cw28 * (44 - 28) * kassC_cw
   with kassC_cw = 0.1177
324. C_ccw28ass: C_ccw28 => C_ccw29
   modifier: CheYP_ccw (raises the rate)
   rate = CheYP_ccw * C_ccw28 * (44 - 28) * kassC_cc
   with kassC_cc = 0.1177
325. C_cw29ass: C_cw29 => C_cw30
   modifier: CheYP_cw (raises the rate)
   rate = CheYP_cw * C_cw29 * (44 - 29) * kassC_cw
   with kassC_cw = 0.1177
326. C_ccw29ass: C_ccw29 => C_ccw30
   modifier: CheYP_ccw (raises the rate)
   rate = CheYP_ccw * C_ccw29 * (44 - 29) * kassC_cc
   with kassC_cc = 0.1177
327. C_cw30ass: C_cw30 => C_cw31
   modifier: CheYP_cw (raises the rate)
   rate = CheYP_cw * C_cw30 * (44 - 30) * kassC_cw
   with kassC_cw = 0.1177
328. C_ccw30ass: C_ccw30 => C_ccw31
   modifier: CheYP_ccw (raises the rate)
   rate = CheYP_ccw * C_ccw30 * (44 - 30) * kassC_cc
   with kassC_cc = 0.1177
329. C_cw31ass: C_cw31 => C_cw32
   modifier: CheYP_cw (raises the rate)
   rate = CheYP_cw * C_cw31 * (44 - 31) * kassC_cw
   with kassC_cw = 0.1177
330. C_ccw31ass: C_ccw31 => C_ccw32
   modifier: CheYP_ccw (raises the rate)
   rate = CheYP_ccw * C_ccw31 * (44 - 31) * kassC_cc
   with kassC_cc = 0.1177
331. C_cw32ass: C_cw32 => C_cw33
   modifier: CheYP_cw (raises the rate)
   rate = CheYP_cw * C_cw32 * (44 - 32) * kassC_cw
   with kassC_cw = 0.1177
332. C_ccw32ass: C_ccw32 => C_ccw33
   modifier: CheYP_ccw (raises the rate)
   rate = CheYP_ccw * C_ccw32 * (44 - 32) * kassC_cc
   with kassC_cc = 0.1177
333. C_cw33ass: C_cw33 => C_cw34
   modifier: CheYP_cw (raises the rate)
   rate = CheYP_cw * C_cw33 * (44 - 33) * kassC_cw
   with kassC_cw = 0.1177
334. C_ccw33ass: C_ccw33 => C_ccw34
   modifier: CheYP_ccw (raises the rate)
   rate = CheYP_ccw * C_ccw33 * (44 - 33) * kassC_cc
   with kassC_cc = 0.1177
335. C_cw34ass: C_cw34 => C_cw35
   modifier: CheYP_cw (raises the rate)
   rate = CheYP_cw * C_cw34 * (44 - 34) * kassC_cw
   with kassC_cw = 0.1177
336. C_ccw34ass: C_ccw34 => C_ccw35
   modifier: CheYP_ccw (raises the rate)
   rate = CheYP_ccw * C_ccw34 * (44 - 34) * kassC_cc
   with kassC_cc = 0.1177
337. C_cw35ass: C_cw35 => C_cw36
   modifier: CheYP_cw (raises the rate)
   rate = CheYP_cw * C_cw35 * (44 - 35) * kassC_cw
   with kassC_cw = 0.1177
338. C_ccw35ass: C_ccw35 => C_ccw36
   modifier: CheYP_ccw (raises the rate)
   rate = CheYP_ccw * C_ccw35 * (44 - 35) * kassC_cc
   with kassC_cc = 0.1177
339. C_cw36ass: C_cw36 => C_cw37
   modifier: CheYP_cw (raises the rate)
   rate = CheYP_cw * C_cw36 * (44 - 36) * kassC_cw
   with kassC_cw = 0.1177
340. C_ccw36ass: C_ccw36 => C_ccw37
   modifier: CheYP_ccw (raises the rate)
   rate = CheYP_ccw * C_ccw36 * (44 - 36) * kassC_cc
   with kassC_cc = 0.1177
341. C_cw37ass: C_cw37 => C_cw38
   modifier: CheYP_cw (raises the rate)
   rate = CheYP_cw * C_cw37 * (44 - 37) * kassC_cw
   with kassC_cw = 0.1177
342. C_ccw37ass: C_ccw37 => C_ccw38
   modifier: CheYP_ccw (raises the rate)
   rate = CheYP_ccw * C_ccw37 * (44 - 37) * kassC_cc
   with kassC_cc = 0.1177
343. C_cw38ass: C_cw38 => C_cw39
   modifier: CheYP_cw (raises the rate)
   rate = CheYP_cw * C_cw38 * (44 - 38) * kassC_cw
   with kassC_cw = 0.1177
344. C_ccw38ass: C_ccw38 => C_ccw39
   modifier: CheYP_ccw (raises the rate)
   rate = CheYP_ccw * C_ccw38 * (44 - 38) * kassC_cc
   with kassC_cc = 0.1177
345. C_cw39ass: C_cw39 => C_cw40
   modifier: CheYP_cw (raises the rate)
   rate = CheYP_cw * C_cw39 * (44 - 39) * kassC_cw
   with kassC_cw = 0.1177
346. C_ccw39ass: C_ccw39 => C_ccw40
   modifier: CheYP_ccw (raises the rate)
   rate = CheYP_ccw * C_ccw39 * (44 - 39) * kassC_cc
   with kassC_cc = 0.1177
347. C_cw40ass: C_cw40 => C_cw41
   modifier: CheYP_cw (raises the rate)
   rate = CheYP_cw * C_cw40 * (44 - 40) * kassC_cw
   with kassC_cw = 0.1177
348. C_ccw40ass: C_ccw40 => C_ccw41
   modifier: CheYP_ccw (raises the rate)
   rate = CheYP_ccw * C_ccw40 * (44 - 40) * kassC_cc
   with kassC_cc = 0.1177
349. C_cw41ass: C_cw41 => C_cw42
   modifier: CheYP_cw (raises the rate)
   rate = CheYP_cw * C_cw41 * (44 - 41) * kassC_cw
   with kassC_cw = 0.1177
350. C_ccw41ass: C_ccw41 => C_ccw42
   modifier: CheYP_ccw (raises the rate)
   rate = CheYP_ccw * C_ccw41 * (44 - 41) * kassC_cc
   with kassC_cc = 0.1177
351. C_cw42ass: C_cw42 => C_cw43
   modifier: CheYP_cw (raises the rate)
   rate = CheYP_cw * C_cw42 * (44 - 42) * kassC_cw
   with kassC_cw = 0.1177
352. C_ccw42ass: C_ccw42 => C_ccw43
   modifier: CheYP_ccw (raises the rate)
   rate = CheYP_ccw * C_ccw42 * (44 - 42) * kassC_cc
   with kassC_cc = 0.1177
353. C_cw43ass: C_cw43 => C_cw44
   modifier: CheYP_cw (raises the rate)
   rate = CheYP_cw * C_cw43 * (44 - 43) * kassC_cw
   with kassC_cw = 0.1177
354. C_ccw43ass: C_ccw43 => C_ccw44
   modifier: CheYP_ccw (raises the rate)
   rate = CheYP_ccw * C_ccw43 * (44 - 43) * kassC_cc
   with kassC_cc = 0.1177
355. C_cw1diss: C_cw1 => C_cw0
   rate = C_cw1 * 1 * kdissC_cw
   with kdissC_cw = 0.03338
356. C_ccw1diss: C_ccw1 => C_ccw0
   rate = C_ccw1 * 1 * kdissC_cc
   with kdissC_cc = 0.03338
357. C_cw2diss: C_cw2 => C_cw1
   rate = C_cw2 * 2 * kdissC_cw
   with kdissC_cw = 0.03338
358. C_ccw2diss: C_ccw2 => C_ccw1
   rate = C_ccw2 * 2 * kdissC_cc
   with kdissC_cc = 0.03338
359. C_cw3diss: C_cw3 => C_cw2
   rate = C_cw3 * 3 * kdissC_cw
   with kdissC_cw = 0.03338
360. C_ccw3diss: C_ccw3 => C_ccw2
   rate = C_ccw3 * 3 * kdissC_cc
   with kdissC_cc = 0.03338
361. C_cw4diss: C_cw4 => C_cw3
   rate = C_cw4 * 4 * kdissC_cw
   with kdissC_cw = 0.03338
362. C_ccw4diss: C_ccw4 => C_ccw3
   rate = C_ccw4 * 4 * kdissC_cc
   with kdissC_cc = 0.03338
363. C_cw5diss: C_cw5 => C_cw4
   rate = C_cw5 * 5 * kdissC_cw
   with kdissC_cw = 0.03338
364. C_ccw5diss: C_ccw5 => C_ccw4
   rate = C_ccw5 * 5 * kdissC_cc
   with kdissC_cc = 0.03338
365. C_cw6diss: C_cw6 => C_cw5
   rate = C_cw6 * 6 * kdissC_cw
   with kdissC_cw = 0.03338
366. C_ccw6diss: C_ccw6 => C_ccw5
   rate = C_ccw6 * 6 * kdissC_cc
   with kdissC_cc = 0.03338
367. C_cw7diss: C_cw7 => C_cw6
   rate = C_cw7 * 7 * kdissC_cw
   with kdissC_cw = 0.03338
368. C_ccw7diss: C_ccw7 => C_ccw6
   rate = C_ccw7 * 7 * kdissC_cc
   with kdissC_cc = 0.03338
369. C_cw8diss: C_cw8 => C_cw7
   rate = C_cw8 * 8 * kdissC_cw
   with kdissC_cw = 0.03338
370. C_ccw8diss: C_ccw8 => C_ccw7
   rate = C_ccw8 * 8 * kdissC_cc
   with kdissC_cc = 0.03338
371. C_cw9diss: C_cw9 => C_cw8
   rate = C_cw9 * 9 * kdissC_cw
   with kdissC_cw = 0.03338
372. C_ccw9diss: C_ccw9 => C_ccw8
   rate = C_ccw9 * 9 * kdissC_cc
   with kdissC_cc = 0.03338
373. C_cw10diss: C_cw10 => C_cw9
   rate = C_cw10 * 10 * kdissC_cw
   with kdissC_cw = 0.03338
374. C_ccw10diss: C_ccw10 => C_ccw9
   rate = C_ccw10 * 10 * kdissC_cc
   with kdissC_cc = 0.03338
375. C_cw11diss: C_cw11 => C_cw10
   rate = C_cw11 * 11 * kdissC_cw
   with kdissC_cw = 0.03338
376. C_ccw11diss: C_ccw11 => C_ccw10
   rate = C_ccw11 * 11 * kdissC_cc
   with kdissC_cc = 0.03338
377. C_cw12diss: C_cw12 => C_cw11
   rate = C_cw12 * 12 * kdissC_cw
   with kdissC_cw = 0.03338
378. C_ccw12diss: C_ccw12 => C_ccw11
   rate = C_ccw12 * 12 * kdissC_cc
   with kdissC_cc = 0.03338
379. C_cw13diss: C_cw13 => C_cw12
   rate = C_cw13 * 13 * kdissC_cw
   with kdissC_cw = 0.03338
380. C_ccw13diss: C_ccw13 => C_ccw12
   rate = C_ccw13 * 13 * kdissC_cc
   with kdissC_cc = 0.03338
381. C_cw14diss: C_cw14 => C_cw13
   rate = C_cw14 * 14 * kdissC_cw
   with kdissC_cw = 0.03338
382. C_ccw14diss: C_ccw14 => C_ccw13
   rate = C_ccw14 * 14 * kdissC_cc
   with kdissC_cc = 0.03338
383. C_cw15diss: C_cw15 => C_cw14
   rate = C_cw15 * 15 * kdissC_cw
   with kdissC_cw = 0.03338
384. C_ccw15diss: C_ccw15 => C_ccw14
   rate = C_ccw15 * 15 * kdissC_cc
   with kdissC_cc = 0.03338
385. C_cw16diss: C_cw16 => C_cw15
   rate = C_cw16 * 16 * kdissC_cw
   with kdissC_cw = 0.03338
386. C_ccw16diss: C_ccw16 => C_ccw15
   rate = C_ccw16 * 16 * kdissC_cc
   with kdissC_cc = 0.03338
387. C_cw17diss: C_cw17 => C_cw16
   rate = C_cw17 * 17 * kdissC_cw
   with kdissC_cw = 0.03338
388. C_ccw17diss: C_ccw17 => C_ccw16
   rate = C_ccw17 * 17 * kdissC_cc
   with kdissC_cc = 0.03338
389. C_cw18diss: C_cw18 => C_cw17
   rate = C_cw18 * 18 * kdissC_cw
   with kdissC_cw = 0.03338
390. C_ccw18diss: C_ccw18 => C_ccw17
   rate = C_ccw18 * 18 * kdissC_cc
   with kdissC_cc = 0.03338
391. C_cw19diss: C_cw19 => C_cw18
   rate = C_cw19 * 19 * kdissC_cw
   with kdissC_cw = 0.03338
392. C_ccw19diss: C_ccw19 => C_ccw18
   rate = C_ccw19 * 19 * kdissC_cc
   with kdissC_cc = 0.03338
393. C_cw20diss: C_cw20 => C_cw19
   rate = C_cw20 * 20 * kdissC_cw
   with kdissC_cw = 0.03338